Organism: Homo sapiens

Regulation collected from pathway and interaction resources:
1. AR (Androgen receptor) regulates transcription of [this gene product] [HTRIdb; PMID 20610535]
2. FOXP3 (Forkhead box protein P3) regulates transcription of [this gene product] [HTRIdb; PMID 20554955]

Intercellular roles and location: cell surface, transmembrane

Target: TMEM217
Identifier: Q8N7C4
Protein name: Transmembrane protein 217